MNXR156829: L histidinylglycine exchange

Reaction: L histidinylglycine (MNXM1093180) [side 1] = L histidinylglycine (MNXM1093180) [side 2]
Mass and charge balanced. Transport between compartments.
Compounds:
- L histidinylglycine (MNXM1093180; biggM:hisgly)

The same reaction in each source database:
- BiGG EX_hisgly_e (L histidinylglycine exchange): L histidinylglycine [model boundary] = L histidinylglycine [extracellular]
- BiGG HISGLYtex (L Histidinylglycine transport via diffusion extracellular to periplasm): L histidinylglycine [periplasm] = L histidinylglycine [extracellular]
